SBML model, repository deva-sou/glog-project: Attachment and Entry

Organism: Severe acute respiratory syndrome coronavirus 2
Publication: PMID 31226023
Annotated as: Reactome R-HSA-9694614

This COVID-19 event has been created by a combination of computational inference (see https://reactome.org/documentation/inferred-events) from SARS-CoV-1 data and manual curation, as described in the summation for the overall SARS-CoV-2 infection pathway.Coronavirus replication is initiated by the binding of S protein to the cell surface receptor(s). The S protein is composed of two functional domains, S1 (bulb) which mediates receptor binding and S2 (stalk) which mediates membrane fusion. Specific interaction between S1 and the cognate receptor triggers a drastic conformational change in S2, leading to fusion between the virus envelope and the cellular membrane and release of the viral nucleocapsid into the host cell cytosol. Receptor binding is the major determinant of the host range and tissue tropism for a coronavirus. Some human coronaviruses (HCoVs ) have adopted cell surface enzymes as receptors, angiotensin converting enzyme 2 (ACE2) for SARS-CoV-2, SARS-CoV-1, and HCoV NL63. The receptor-bound S protein is activated by cleavage into S1 and S2, mediated by one of two of two host proteases, the endosomal cysteine protease cathepsin L and another trypsin like serine protease. Type II transmembrane serine proteases TMPRSS2 and TMPRSS11D have also been implicated in the activation of S protein of SARS-CoV-2. Host factors may play additional roles in viral entry (not annotated here). Valosin containing protein (VCP) contributes by a poorly understood mechanism to the release of coronavirus from early endosomes. Host factors may also restrict the attachment and entry of HCoV.

Compartments: endocytic vesicle lumen GO:0071682; plasma membrane GO:0005886; cytosol GO:0005829; extracellular region GO:0005576; endocytic vesicle membrane GO:0030666

Species
- Cathepsin L1 [endocytic vesicle lumen]: symbol species_9686717; Reactome R-HSA-9686717; UniProt P07711 CTSL. Derived from a Reactome Complex. Here is Reactomes nested structure for this complex: (2xP07711). Reactome uses a nested structure for complexes, which cannot be fully represented in SBML Level 3 Version 1 core
- TMPRSS2:TMPRSS2 inhibitors [plasma membrane]: symbol species_9681532; Reactome R-HSA-9681532; UniProt O15393 TMPRSS2. Derived from a Reactome Complex. Here is Reactomes nested structure for this complex: (O15393, 10732, 10733, 6432, 4262). Reactome uses a nested structure for complexes, which cannot be fully represented in SBML Level 3 Version 1 core
- CTSL inhibitors [endocytic vesicle lumen]: symbol species_9693170; Reactome R-ALL-9693170; PubChem 3767. Derived from a Reactome CandidateSet. A list of entities, one or more of which might perform the given function
- VCP [cytosol]: symbol species_1181251; UniProt P55072 VCP; Reactome R-HSA-1181251; Reactome R-MMU-1181251; Reactome R-RNO-1181251; Reactome R-CFA-1181251; Reactome R-SSC-1181251; Reactome R-DRE-1181251; Reactome R-XTR-1181251. Derived from a Reactome EntityWithAccessionedSequence. This is a protein
- S1:S2:M lattice:E protein [plasma membrane]: symbol species_9698997; Reactome R-COV-9698997; UniProt P0DTC5; UniProt P0DTC2 S; UniProt P0DTC4 E; Reactome R-COV-9686688. Derived from a Reactome Complex. Here is Reactomes nested structure for this complex: (1200xP0DTC5, 450xP0DTC2, 15xP0DTC4). Reactome uses a nested structure for complexes, which cannot be fully represented in SBML Level 3 Version 1 core This COVID-19 Complex instance was generated via electronic inference from a curated CoV-1 (Human SARS coronavirus) Reactome instance. In Reactome, inference is the process used to automatically create orthologous Pathways, Reactions and PhysicalEntities from our expertly curated data (https://reactome.org/documentation/inferred-events).
- N tetramer [cytosol]: symbol species_9694702; Reactome R-COV-9694702; UniProt P0DTC9 N. Derived from a Reactome Complex. Here is Reactomes nested structure for this complex: (4xP0DTC9). Reactome uses a nested structure for complexes, which cannot be fully represented in SBML Level 3 Version 1 core
- glycosylated-ACE2 [plasma membrane]: symbol species_9683480; UniProt Q9BYF1 ACE2; Reactome R-HSA-9683480. Derived from a Reactome EntityWithAccessionedSequence. This is a protein
- encapsidated SARS-CoV-2 genomic RNA (plus strand) [cytosol]: symbol species_9694461; Reactome R-COV-9694461; refseq MN908947.3; UniProt P0DTC9 N; Reactome R-COV-9686697. Derived from a Reactome Complex. Here is Reactomes nested structure for this complex: (MN908947.3, 600xP0DTC9). Reactome uses a nested structure for complexes, which cannot be fully represented in SBML Level 3 Version 1 core This COVID-19 Complex instance was generated via electronic inference from a curated CoV-1 (Human SARS coronavirus) Reactome instance. In Reactome, inference is the process used to automatically create orthologous Pathways, Reactions and PhysicalEntities from our expertly curated data (https://reactome.org/documentation/inferred-events).
- CQ, HCQ [cytosol]: symbol species_9685614; Reactome R-ALL-9685614. Derived from a Reactome DefinedSet. This is a list of alternative entities, any of which can perform the given function
- CTSL:CTSL inhibitors [endocytic vesicle lumen]: symbol species_9683316; Reactome R-HSA-9683316; PubChem 3767; UniProt P07711 CTSL. Derived from a Reactome Complex. Here is Reactomes nested structure for this complex: (3767, 10924, 7862, 2xP07711, 9184, 2765). Reactome uses a nested structure for complexes, which cannot be fully represented in SBML Level 3 Version 1 core
- S1:S2:M:E:encapsidated SARS-CoV-2 genomic RNA: 7a:O-glycosyl 3a tetramer [endocytic vesicle lumen]: symbol species_9694585; Reactome R-COV-9694585; UniProt P0DTC3; UniProt P0DTC5; refseq MN908947.3; UniProt P0DTC7; UniProt P0DTC2 S; UniProt P0DTC4 E; UniProt P0DTC9 N. Derived from a Reactome Complex. Here is Reactomes nested structure for this complex: (4xP0DTC3, 1200xP0DTC5, MN908947.3, P0DTC7, 450xP0DTC2, 15xP0DTC4, 600xP0DTC9). Reactome uses a nested structure for complexes, which cannot be fully represented in SBML Level 3 Version 1 core This COVID-19 Complex instance was generated via electronic inference from a curated CoV-1 (Human SARS coronavirus) Reactome instance. In Reactome, inference is the process used to automatically create orthologous Pathways, Reactions and PhysicalEntities from our expertly curated data (https://reactome.org/documentation
- CQ2+, HCQ2+ [endocytic vesicle lumen]: symbol species_9685618; Reactome R-ALL-9685618; KEGG 24848403; KEGG 78435478. Derived from a Reactome DefinedSet. This is a list of alternative entities, any of which can perform the given function
- CQ, HCQ [endocytic vesicle lumen]: symbol species_9685610; Reactome R-ALL-9685610. Derived from a Reactome DefinedSet. This is a list of alternative entities, any of which can perform the given function
- S3:M:E:encapsidated  SARS-CoV-2 genomic RNA: 7a:O-glycosyl 3a tetramer:glycosylated-ACE2 [extracellular region]: symbol species_9694785; Reactome R-HSA-9694785; UniProt P0DTC3; UniProt P0DTC5; refseq MN908947.3; UniProt P0DTC7; UniProt Q9BYF1 ACE2; UniProt P0DTC2 S; UniProt P0DTC4 E. Derived from a Reactome Complex. Here is Reactomes nested structure for this complex: (4xP0DTC3, 1200xP0DTC5, MN908947.3, P0DTC7, Q9BYF1, 225xP0DTC2, 15xP0DTC4, 600xP0DTC9). Reactome uses a nested structure for complexes, which cannot be fully represented in SBML Level 3 Version 1 core This COVID-19 Complex instance was generated via electronic inference from a curated CoV-1 (Human SARS coronavirus) Reactome instance. In Reactome, inference is the process used to automatically create orthologous Pathways, Reactions and PhysicalEntities from our expertly curated data (https://reactome.org/docum
- FURIN [plasma membrane]: symbol species_2159856; UniProt P09958 FURIN; Reactome R-HSA-2159856; Reactome R-MMU-2159856; Reactome R-RNO-2159856; Reactome R-CFA-2159856; Reactome R-SSC-2159856; Reactome R-DRE-2159856; Reactome R-XTR-2159856. Derived from a Reactome EntityWithAccessionedSequence. This is a protein
- S3:M:E:encapsidated SARS-CoV-2 genomic RNA: 7a:O-glycosyl 3a tetramer:glycosylated-ACE2 [endocytic vesicle lumen]: symbol species_9694758; Reactome R-HSA-9694758; UniProt P0DTC3; UniProt P0DTC5; refseq MN908947.3; UniProt P0DTC7; UniProt Q9BYF1 ACE2; UniProt P0DTC2 S; UniProt P0DTC4 E. Derived from a Reactome Complex. Here is Reactomes nested structure for this complex: (4xP0DTC3, 1200xP0DTC5, MN908947.3, P0DTC7, Q9BYF1, 225xP0DTC2, 15xP0DTC4, 600xP0DTC9). Reactome uses a nested structure for complexes, which cannot be fully represented in SBML Level 3 Version 1 core This COVID-19 Complex instance was generated via electronic inference from a curated CoV-1 (Human SARS coronavirus) Reactome instance. In Reactome, inference is the process used to automatically create orthologous Pathways, Reactions and PhysicalEntities from our expertly curated data (https://reactome.org/docum
- TMPRSS2 inhibitors [extracellular region]: symbol species_9682035; Reactome R-ALL-9682035. Derived from a Reactome CandidateSet. A list of entities, one or more of which might perform the given function
- H+ [endocytic vesicle lumen]: symbol species_5228597; CHEBI:15378; Reactome R-ALL-5228597. Derived from a Reactome SimpleEntity. This is a small compound
- ACE2 [endocytic vesicle membrane]: symbol species_9698958; UniProt Q9BYF1 ACE2; Reactome R-HSA-9698958. Derived from a Reactome EntityWithAccessionedSequence. This is a protein
- glycosylated-ACE2 [endocytic vesicle membrane]: symbol species_9686721; UniProt Q9BYF1 ACE2; Reactome R-HSA-9686721. Derived from a Reactome EntityWithAccessionedSequence. This is a protein
- S3:M:E:encapsidated SARS-CoV-2 genomic RNA: 7a:O-glycosyl 3a tetramer [extracellular region]: symbol species_9694500; Reactome R-COV-9694500; UniProt P0DTC3; UniProt P0DTC5; refseq MN908947.3; UniProt P0DTC7; UniProt P0DTC2 S; UniProt P0DTC4 E; UniProt P0DTC9 N. Derived from a Reactome Complex. Here is Reactomes nested structure for this complex: (4xP0DTC3, 1200xP0DTC5, MN908947.3, P0DTC7, 225xP0DTC2, 15xP0DTC4, 600xP0DTC9). Reactome uses a nested structure for complexes, which cannot be fully represented in SBML Level 3 Version 1 core This COVID-19 Complex instance was generated via electronic inference from a curated CoV-1 (Human SARS coronavirus) Reactome instance. In Reactome, inference is the process used to automatically create orthologous Pathways, Reactions and PhysicalEntities from our expertly curated data (https://reactome.org/documentation
- TMPRSS2 [plasma membrane]: symbol species_9686707; UniProt O15393 TMPRSS2; Reactome R-HSA-9686707. Derived from a Reactome EntityWithAccessionedSequence. This is a protein
- S1:S2:M:E: 7a:O-glycosyl 3a tetramer [endocytic vesicle membrane]: symbol species_9694534; Reactome R-COV-9694534; UniProt P0DTC3; UniProt P0DTC5; UniProt P0DTC7; UniProt P0DTC2 S; UniProt P0DTC4 E; Reactome R-COV-9686705. Derived from a Reactome Complex. Here is Reactomes nested structure for this complex: (4xP0DTC3, 1200xP0DTC5, P0DTC7, 450xP0DTC2, 15xP0DTC4). Reactome uses a nested structure for complexes, which cannot be fully represented in SBML Level 3 Version 1 core This COVID-19 Complex instance was generated via electronic inference from a curated CoV-1 (Human SARS coronavirus) Reactome instance. In Reactome, inference is the process used to automatically create orthologous Pathways, Reactions and PhysicalEntities from our expertly curated data (https://reactome.org/documentation/inferred-events).
- m7G(5')pppAm-capped, polyadenylated SARS-CoV-2 genomic RNA (plus strand) [cytosol]: symbol species_9694393; refseq MN908947.3; Reactome R-COV-9694393; Reactome R-COV-9685518. Derived from a Reactome EntityWithAccessionedSequence. This is a protein SARS-CoV-2 mRNA2 open reading frame has a length of 3,822 nt and encodes the 1,273 aa spike preprotein (Wu et al, 2020).

Reactions
1. Cleavage of S protein into S1:S2: S3:M:E:encapsidated SARS-CoV-2 genomic RNA: 7a:O-glycosyl 3a tetramer:glycosylated-ACE2 [endocytic vesicle lumen] => glycosylated-ACE2 [endocytic vesicle membrane] + S1:S2:M:E:encapsidated SARS-CoV-2 genomic RNA: 7a:O-glycosyl 3a tetramer [endocytic vesicle lumen]
   catalyst: Cathepsin L1 [endocytic vesicle lumen]
   inhibitor: CTSL:CTSL inhibitors [endocytic vesicle lumen]
   Reactome R-HSA-9694287, GO:0004252, EC 3.4.19.1, EC 3.4.21.1, EC 3.4.21.10, EC 3.4.21.102, EC 3.4.21.20, EC 3.4.21.21, PMID 19321428, PMID 22816037
   This COVID-19 event has been created by a combination of computational inference (see https://reactome.org/documentation/inferred-events) from SARS-CoV-1 data and manual curation, as described in the summation for the overall SARS-CoV-2 infection pathway.Within the host cell endocytic vesicle, SARS-CoV-2 Spike (S) protein is cleaved between residues 797 and 798 by cathepsin L1 (CTSL) (Huang et al. 2006). The roles of S protein in viral binding to the host cell membrane and fusion of viral and host cell membranes and thus the central role of S protein in determining the host range and tissue tropisms of the virus are reviewed by Belouzard et al. (2012).
2. TMPRSS2 binds TMPRSS2 inhibitors: TMPRSS2 inhibitors [extracellular region] + TMPRSS2 [plasma membrane] => TMPRSS2:TMPRSS2 inhibitors [plasma membrane]
   Reactome R-HSA-9681514, PMID 32142651, PMID 27550352, PMID 22496216, PMID 24227843, PMID 27277342, PMID 28414992
   Entry of influenza, parainfluenza and coronaviruses into airway epithelial cells requires binding of a viral spike protein to a host cell receptor, followed by cleavage and activation of the viral spike protein mediated by the host cell. Without this cleavage, fusion of the viral and host cell membranes is blocked. The primary receptor for the human SARS-CoV-1 virus is angiotensin converting enzyme 2 (ACE2) (Li et al. 2003). The resultant complex is cleaved by the protease transmembrane protease serine 2 (TMPRSS2) (Shulla et al. 2011, Heurich et al. 2014). Therefore, active site inhibitors of these airway proteases could have broad therapeutic applicability against multiple respiratory viruses (Laporte and Naesens 2017). The approved drug camostat is a protease inhibitor that may block SAR
3. Endocytosis of SARS-CoV-2 Virion: S3:M:E:encapsidated  SARS-CoV-2 genomic RNA: 7a:O-glycosyl 3a tetramer:glycosylated-ACE2 [extracellular region] => S3:M:E:encapsidated SARS-CoV-2 genomic RNA: 7a:O-glycosyl 3a tetramer:glycosylated-ACE2 [endocytic vesicle lumen]
   Reactome R-HSA-9697423, DOID:0080600, PMID 15010527, PMID 22816037, PMID 15163706, PMID 15140961
   This COVID-19 pathway has been created by a combination of computational inference from SARS-CoV-1 data (https://reactome.org/documentation/inferred-events) and manual curation, as described in the summation for the overall SARS-CoV-2 infection pathway. Based on SARS-CoV-1 experiments, SARS-CoV-2 virions attached to the host cell surface via a complex involving viral spike (S) protein and host angiotensin-converting enzyme 2 (ACE2) are inferred to undergo endocytosis. In the case of SARS-CoV-1, studies with pseudoviruses have established that S protein is necessary and sufficient for mediating viral attachment and entry. Inhibition of this SARS-CoV-1 S protein-mediated transduction by two different classes of lysosomotropic agents in multiple cell lines strongly suggests that acidification
4. CTSL bind CTSL inhibitors: Cathepsin L1 [endocytic vesicle lumen] + CTSL inhibitors [endocytic vesicle lumen] => CTSL:CTSL inhibitors [endocytic vesicle lumen]
   Reactome R-HSA-9685655, PMID 32179150, PMID 26953343, PMID 16962401, PMID 23105391, PMID 26335104
   Lysosomes play critical roles in human biology receiving, trafficking, processing, and degrading biological molecules from cellular processes such as endocytosis, phagocytosis, autophagy and secretion. Lysosomes house around sixty proteolytic enzymes, among them cathepsins. Cathepsins are involved in many processes involving cell death, protein degradation, post-translational modifications of proteins, extracellular matrix (ECM) remodeling, autophagy, and immune signaling. The early stages of the viral life cycle involve the cleavage of the viral spike protein by cathepsin L (CTSL) in late endosomes, facilitating viral RNA release to continue viral replication. Teicoplanin, a glycopeptide antibiotic used to treat Gram-positive bacterial infection, especially in Staphylococcal infections, w
5. FURIN Mediated SARS-CoV-2 Spike Protein Cleavage and Endocytosis: S3:M:E:encapsidated  SARS-CoV-2 genomic RNA: 7a:O-glycosyl 3a tetramer:glycosylated-ACE2 [extracellular region] => ACE2 [endocytic vesicle membrane] + S1:S2:M:E:encapsidated SARS-CoV-2 genomic RNA: 7a:O-glycosyl 3a tetramer [endocytic vesicle lumen]
   catalyst: FURIN [plasma membrane]
   Reactome R-HSA-9699007, GO:0004252, EC 3.4.19.1, EC 3.4.21.1, EC 3.4.21.10, EC 3.4.21.102, EC 3.4.21.20, EC 3.4.21.21, PMID 32532959, PMID 32362314, PMID 21068237
   In a SARS-CoV-2 infection the cellular protease furin cleaves the spike protein at the S1/S2 site and that cleavage is essential for S-protein-mediated cell-cell fusion and entry into human lung cells (Hoffman et al. 2020). Furin is associated with the plasma membrane of the host cell and mediates the hydrolytic cleavage of SARS-CoV-2 Spike (S) protein component of the viral membrane-associate S3:M:E:encapsidated SARS coronavirus genomic RNA: 7a:O-glycosyl 3a tetramer complex associated with ACE2.
6. Uncoating of SARS-CoV-2 Genome: encapsidated SARS-CoV-2 genomic RNA (plus strand) [cytosol] => 150 N tetramer [cytosol] + m7G(5')pppAm-capped, polyadenylated SARS-CoV-2 genomic RNA (plus strand) [cytosol]
   Reactome R-HSA-9694723, DOID:0080600, PMID 31226023
   This COVID-19 event has been created by a combination of computational inference (see https://reactome.org/documentation/inferred-events) from SARS-CoV-1 data and manual curation, as described in the summation for the overall SARS-CoV-2 infection pathway.The viral nucleocapsid complex, released into the host cell cytosol, dissociates to release the viral RNA genome (Fung and Liu 2019).
7. Fusion and Release of SARS-CoV-2 Nucleocapsid: S1:S2:M:E:encapsidated SARS-CoV-2 genomic RNA: 7a:O-glycosyl 3a tetramer [endocytic vesicle lumen] => encapsidated SARS-CoV-2 genomic RNA (plus strand) [cytosol] + S1:S2:M:E: 7a:O-glycosyl 3a tetramer [endocytic vesicle membrane]
   stimulator: VCP [cytosol]
   Reactome R-HSA-9694689, DOID:0080600, PMID 26311884
   This COVID-19 event has been created by a combination of computational inference (see https://reactome.org/documentation/inferred-events) from SARS-CoV-1 data and manual curation, as described in the summation for the overall SARS-CoV-2 infection pathway.The SARS-CoV-2 nucleocapsid is released from the host cell endosome into the cytosol. Molecular details of this step are not well worked out. Studies of the infection of the human cultured cells with HCoV-229E coronavirus established a requirement for VCP (transitional endoplasmic reticulum ATPase) protein function for release to occur (Wong et al. 2015). A similar requirement for VCP involvement in SARS-CoV-2 nucleocapsid release is inferred here.
8. Direct Host Cell Membrane Membrane Fusion and Release of SARS-CoV-2 Nucleocapsid: S3:M:E:encapsidated  SARS-CoV-2 genomic RNA: 7a:O-glycosyl 3a tetramer:glycosylated-ACE2 [extracellular region] => S1:S2:M lattice:E protein [plasma membrane] + glycosylated-ACE2 [plasma membrane] + encapsidated SARS-CoV-2 genomic RNA (plus strand) [cytosol]
   stimulators: TMPRSS2 [plasma membrane], FURIN [plasma membrane]
   Reactome R-HSA-9698988, DOID:0080600, PMID 32362314, PMID 21068237, PMID 15474033, PMID 21325420, PMID 32532959, PMID 20926566
   SARS-CoV-2 virions attached to the host cell surface via a complex involving viral spike (S) protein and host angiotensin-converting enzyme 2 (ACE2) are inferred to undergo endocytosis. In the case of SARE-CoV-2 it is apparent that the spike protein undergoes cleavage in some cases and fuses directly with the plasma membrane. This cleavage is induced by FURIN or TMPRSS. The cellular protease furin cleaves the spike protein at the S1/S2 site and that cleavage is essential for S-protein-mediated cell-cell fusion and entry into human lung cells (Hoffman et al. 2020). Transmembrane protease serine 2 (TMPRSS2), associated with the plasma membrane of the host cell, mediates the hydrolytic cleavage of SARS-CoV-2 Spike (S) protein component of the viral membrane-associate S3:M:E:encapsidated SARS
9. CQ, HCQ are protonated to CQ2+, HCQ2+: 2 H+ [endocytic vesicle lumen] + CQ, HCQ [endocytic vesicle lumen] => CQ2+, HCQ2+ [endocytic vesicle lumen]
   Reactome R-HSA-9683467, PMID 25693996, PMID 16115318, PMID 28596841, PMID 32145363, PMID 9719345, PMID 32226290
   Chloroquine (CQ) and hydroxychloroquine (HCQ) are diprotic weak bases that can exist in both protonated and unprotonated forms. Unprotonated CQ or HCQ can diffuse freely and rapidly across the membranes of cells and organelles to acidic cytoplasmic vesicles (late endosomes and lysosomes). Agents that have this ability are known as lysosomotropic agents. Once protonated, CQ2+ or HCQ2+ are trapped in the acidic lumen of these vesicles. This leads to an irreversible accumulation of CQ or HCQ in acidic vesicles to concentrations as much as 100 fold over cytosolic ones and to an elevation of vesicle pH due to trapping of H+ ions by CQ or HCQ. Thus, CQ analogues interfere with endosomal and lysosomal acidification, which in turn inhibits proteolysis, chemotaxis, phagocytosis and antigen presenta
10. CQ, HCQ diffuses from cytosol to endocytic vesicle lumen: CQ, HCQ [cytosol] => CQ, HCQ [endocytic vesicle lumen]
   Reactome R-HSA-9683478, PMID 21124966
   Unprotonated chloroquine (CQ) and hydroxychloroquine (HCQ) can both diffuse freely and rapidly across the membranes of cells and organelles (Chinappi et al. 2010).
11. TMPRSS2 Mediated SARS-CoV-2 Spike Protein Cleavage and Endocytosis: S3:M:E:encapsidated  SARS-CoV-2 genomic RNA: 7a:O-glycosyl 3a tetramer:glycosylated-ACE2 [extracellular region] => ACE2 [endocytic vesicle membrane] + S1:S2:M:E:encapsidated SARS-CoV-2 genomic RNA: 7a:O-glycosyl 3a tetramer [endocytic vesicle lumen]
   catalyst: TMPRSS2 [plasma membrane]
   inhibitor: TMPRSS2:TMPRSS2 inhibitors [plasma membrane]
   Reactome R-HSA-9694661, GO:0004252, EC 3.4.19.1, EC 3.4.21.1, EC 3.4.21.10, EC 3.4.21.102, EC 3.4.21.20, EC 3.4.21.21, PMID 21068237, PMID 20926566, PMID 21325420, PMID 32532959
   This COVID-19 event has been created by a combination of computational inference (see https://reactome.org/documentation/inferred-events) from SARS-CoV-1 data and manual curation, as described in the summation for the overall SARS-CoV-2 infection pathway.Transmembrane protease serine 2 (TMPRSS2), associated with the plasma membrane of the host cell, mediates the hydrolytic cleavage of SARS-CoV-2 Spike (S) protein component of the viral membrane-associate S3:M:E:encapsidated SARS coronavirus genomic RNA: 7a:O-glycosyl 3a tetramer complex associated with ACE2 (Matsuyama et al. 2010; Glowacka et al. 2011; Shulla et al. 2011).
12. Spike glycoprotein of SARS-CoV-2 binds ACE2 on host cell: glycosylated-ACE2 [plasma membrane] + S3:M:E:encapsidated SARS-CoV-2 genomic RNA: 7a:O-glycosyl 3a tetramer [extracellular region] => S3:M:E:encapsidated  SARS-CoV-2 genomic RNA: 7a:O-glycosyl 3a tetramer:glycosylated-ACE2 [extracellular region]
   Reactome R-HSA-9694579, DOID:0080600, PMID 14647384, PMID 16166518, PMID 32125455, PMID 22816037
   This COVID-19 event has been created by a combination of computational inference (see https://reactome.org/documentation/inferred-events) from SARS-CoV-1 data and manual curation, as described in the summation for the overall SARS-CoV-2 infection pathway.SARS-CoV-2 spike (S3a) protein, as a component of the S3:M:E:encapsidated SARS coronavirus genomic RNA: 7a:O-glycosyl 3a tetramer complex, binds to glycosylated angiotensin converting enzyme 2 (ACE2) associated with the human host cell plasma membrane. Structural studies of the interaction between human ACE2 protein and the receptor-binding domain of S3a protein have identified key amino acid residues in both proteins responsible for their high-affinity interaction. These residues may be a key factor determining severity (and possibly huma